TRIM24: innate immunity interactions
Curated in InnateDB. Organism: Homo sapiens.

- RNF2 (RING1B) physically associates with TRIM24 (physical association). anti bait coimmunoprecipitation, epithelial cell, prostate gland, PMID 24457600
- VDR physically associates with TRIM24 (physical association). pull down, PMID 9115274